N-acetylmuramate degradation in Symbiobacterium thermophilum (strain DSM 24528 / JCM 14929 / IAM 14863 / T)

Class: Amino-sugar metabolism

Member: N-acetylmuramic acid 6-phosphate etherase, gene murQ (STH604), UniProt Q67RV4, EC 4.2.1.126
  N-acetyl-D-muramate 6-phosphate + H2O = N-acetyl-D-glucosamine 6-phosphate + (R)-lactate [RHEA:26410]
  Function: Specifically catalyzes the cleavage of the D-lactyl ether substituent of MurNAc 6-phosphate, producing GlcNAc 6-phosphate and D-lactate.
  Evidence for the pathway: by sequence model
